MNXR110566: malonyl-CoA:flavone-7-O-beta-D-glucoside 6''-O-malonyltransferase

Reaction: malonyl-CoA + apigenin 7-O-beta-D-glucoside = apigenin 7-O-(6-O-malonyl-beta-D-glucoside) + CoA
Mass and charge balanced.
EC numbers: 2.3.1.115 (isoflavone-7-O-beta-glucoside 6''-O-malonyltransferase)

The same reaction in each source database:
- KEGG R06821 (malonyl-CoA:flavone-7-O-beta-D-glucoside 6''-O-malonyltransferase): Apigenin 7-O-beta-D-glucoside + Malonyl-CoA <=> Apigenin 7-(6''-malonylglucoside) + CoA
- MetaCyc RXN-9700: malonyl-CoA + apigenin 7-O-beta-D-glucoside => apigenin 7-O-(6-malonyl-beta-D-glucoside) + coenzyme A
- Rhea 67348: apigenin 7-O-beta-D-glucoside + malonyl-CoA = apigenin 7-O-(6-O-malonyl-beta-D-glucoside) + CoA
- ModelSEED rxn04636 (malonyl-CoA:flavone-7-O-beta-D-glucoside 6''-O-malonyltransferase; R06821): Malonyl-CoA + Cosmetin = CoA + Apigenin 7-(6''-malonylglucoside)
